NOLC1: innate immunity interactions
Curated in InnateDB. Organism: Homo sapiens.

- APP physically associates with NOLC1 (physical association). protein array, PMID 21832049
- SUZ12 physically associates with NOLC1 (physical association). anti bait coimmunoprecipitation, epithelial cell, prostate gland, PMID 24457600